MNXR199428: reaction in the MetaNetX namespace

Reaction: a peptide cleavage product 1 (L. plantarum) + a peptidoglycan cleavage product 2 (L. plantarum) + H(+) = a peptidoglycan with cross-links (L. plantarum) + H2O
Mass and charge balanced.
Compounds:
- a peptide cleavage product 1 (L. plantarum) (MNXM1559552; metacycM:CPD-24853), C27H42N4O17, charge -2, SMILES CC(=O)N[C@@H]1[C@@H](O[C@H](C)C(=O)N[C@@H](C)C(=O)N[C@H](CCC(=O)[O-])C(=O)[O-])[C@H](O[C@@H]2O[C@H](CO)[C@@H](O)[C@H](O)[C@H]2NC(C)=O)[C@@H](CO)O[C@H]1O
- a peptidoglycan cleavage product 2 (L. plantarum) (MNXM1559553; metacycM:CPD-24854), C47H75N10O25, charge -3, SMILES CC(=O)N[C@@H]1[C@@H](O[C@H](C)C(=O)N[C@@H](C)C(=O)N[C@H](CCC(=O)N[C@@H](CCC[C@@H](NC(=O)[C@@H](C)NC(=O)[C@@H](N)CCC[C@@H]([NH3+])C(=O)[O-])C(=O)[O-])C(=O)N[C@H](C)C(=O)[O-])C(=O)[O-])[C@H](O[C@@H]2O[C@H](CO)[C@@H](O)[C@H](O)[C@H]2NC(C)=O)[C@@H](CO)O[C@H]1O
- H(+) (MNXM1; mnx:PROTON), H, charge 1, SMILES [H+]
- a peptidoglycan with cross-links (L. plantarum) (MNXM1560237; metacycM:PEPTIDOGLYCAN-WITH-CROSS-LINKS-L-PLANTARUM), C74H116N14O41, charge -4, SMILES CC(=O)N[C@@H]1[C@@H](O[C@H](C)C(=O)N[C@@H](C)C(=O)N[C@H](CCC(=O)N[C@@H](CCC[C@@H](NC(=O)[C@@H](C)NC(=O)[C@H](CCC[C@@H]([NH3+])C(=O)[O-])NC(=O)CC[C@@H](NC(=O)[C@H](C)NC(=O)[C@@H](C)O[C@@H]2[C@@H](NC(C)=O)[C@H](O)O[C@H](CO)[C@H]2O[C@@H]2O[C@H](CO)[C@@H](O)[C@H](O)[C@H]2NC(C)=O)C(=O)[O-])C(=O)[O-])C(=O)N[C@H](C)C(=O)[O-])C(=O)[O-])[C@H](O[C@@H]2O[C@H](CO)[C@@H](O)[C@H](O)[C@H]2NC(C)=O)[C@@H](CO)O[C@H]1O
- H2O (WATER; mnx:WATER), H2O, charge 0, SMILES [H]O[H]
EC numbers: 3.4

The same reaction in each source database:
- MetaCyc RXN-22614: a peptidoglycan with cross-links (L. plantarum) + H2O => a peptide cleavage product 1 (L. plantarum) + a peptidoglycan cleavage product 2 (L. plantarum) + H+
